Reaction: Glutathione-phenylglyoxal hemithioacetal (MNXM164811) = S-Mandelylglutathione (MNXM165126)
Not balanced or not checked.
Compounds:
- Glutathione-phenylglyoxal hemithioacetal (MNXM164811; sabiorkM:25870)
- S-Mandelylglutathione (MNXM165126; sabiorkM:25855)

The same reaction in each source database:
- SABIO-RK: Glutathione-phenylglyoxal hemithioacetal = S-Mandelylglutathione

Names: lactoylglutathione lyase
EC numbers: 4.4.1.5 (lactoylglutathione lyase)
Source identifiers: SABIO-RK 10837
MetaNetX MNXR130089
